Data on one enzyme class from the literature (BRENDA)
Natural substrates and products in Zea mays: (2E,6E)-farnesyl diphosphate + 2 H2O -> 7-epi-ent-eudesmane-5,11-diol + diphosphate [Liang 2018]
Substrates and products in Zea mays: (2E,6E)-farnesyl diphosphate + 2 H2O -> 7-epi-ent-eudesmane-5,11-diol + diphosphate (7-epi-ent-eudesmane-5,11-diol i.e. (4S,4aS,6R,8aS)-6-(2-hydroxypropan-2-yl)-4,8a-dimethyldecahydronaphthalen-4a-ol) [Liang 2018]
Expression in Zea mays: up-regulated (infection with the fungal pathogen Fusarium verticillioides significantly induces accumulation of ZmEDS transcripts in roots) [Liang 2018]
Source tissue in Zea mays: root (ZmEDS is specifically expressed in roots) [Liang 2018]
Variants in Zea mays: F303A (mutant enzyme shows predominant production of hedycarol) [Liang 2018]; Y529F (while the ZmEDS:Y529F mutant produces an increased amount of hedycaryol the other products, including the sesquiterpenoid diols, are still present) [Liang 2018]
Cloning in Zea mays: expressed in Escherichia coli [Liang 2018]; expressed in leaves of Nicotiana benthamiana [Liang 2018]

Enzyme: EC 4.2.3.197: eudesmane-5,11-diol synthase.
Protein in Zea mays: studied in [Liang 2018]
Names used in Zea mays: maize eudesmanediol synthase [Liang 2018]; ZmEDS [Liang 2018]

References:
[Liang 2018] Liang, J.; Liu, J.; Brown, R.; Jia, M.; Zhou, K.; Peters, R.; Wang, Q. Direct production of dihydroxylated sesquiterpenoids by a maize terpene synthase (2018), Plant J., 94, 847-856 .